Pathway: L-isoleucine biosynthesis
Organism: Nitrosomonas europaea (strain ATCC 19718 / CIP 103999 / KCTC 2705 / NBRC 14298)

Class: Amino-acid biosynthesis

Sub-pathway: L-isoleucine from 2-oxobutanoate
Step 2 of 4: Ketol-acid reductoisomerase (NADP(+)), gene ilvC (NE1323), UniProt Q82UZ3, EC 1.1.1.86
  (2R)-2,3-dihydroxy-3-methylbutanoate + NADP(+) = (2S)-2-acetolactate + NADPH + H(+) [RHEA:22068]
  (2R,3R)-2,3-dihydroxy-3-methylpentanoate + NADP(+) = (S)-2-ethyl-2-hydroxy-3-oxobutanoate + NADPH + H(+) [RHEA:13493]
  Cofactors: Mg(2+)
  Function: Involved in the biosynthesis of branched-chain amino acids (BCAA). Catalyzes an alkyl-migration followed by a ketol-acid reduction of (S)-2-acetolactate (S2AL) to yield (R)-2,3-dihydroxy-isovalerate. In the isomerase reaction, S2AL is rearranged via a Mg-dependent methyl migration to produce 3-hydroxy-3-methyl-2-ketobutyrate (HMKB). In the reductase reaction, this 2-ketoacid undergoes a metal-dependent reduction by NADPH to yield (R)-2,3-dihydroxy-isovalerate.
  Evidence for the pathway: by sequence model
Step 3 of 4: Dihydroxy-acid dehydratase, gene ilvD (NE0104), UniProt Q82XY7, EC 4.2.1.9
  (2R)-2,3-dihydroxy-3-methylbutanoate => 3-methyl-2-oxobutanoate + H2O [RHEA:24809]
  (2R,3R)-2,3-dihydroxy-3-methylpentanoate => (S)-3-methyl-2-oxopentanoate + H2O [RHEA:27694]
  Cofactors: [2Fe-2S] cluster, Mg(2+)
  Evidence for the pathway: by sequence model
